Reaction: L-leucine [side 1] + L-tyrosine [side 2] = L-leucine [side 2] + L-tyrosine [side 1]
Mass and charge balanced. Transport between compartments.
Compounds:
- L-leucine (MNXM1106761; chebi:57427), C6H13NO2, charge 0, SMILES CC(C)C[C@H]([NH3+])C(=O)[O-]
- L-tyrosine (MNXM76; chebi:58315), C9H11NO3, charge 0, SMILES [NH3+][C@@H](CC1=CC=C(O)C=C1)C(=O)[O-]

The same reaction in each source database:
- BiGG: L-Tyrosine [cytosol] + L-Leucine [extracellular] = L-Leucine [cytosol] + L-Tyrosine [extracellular]
- VMH: L-leucine [cytosol] + L-tyrosine [extracellular] => L-tyrosine [cytosol] + L-leucine [extracellular]

Names: Amino Acid-Polyamine-Organocation (APC)
EC numbers: 2.A.3.8.1
Source identifiers: BiGG r1628, VMH r1628
MetaNetX MNXR105574
